2,4'-dihydroxyacetophenone dioxygenase
EC 1.13.11.41
Class: Oxidoreductases > Acting on single donors with incorporation of molecular oxygen (oxygenases) > With incorporation of two atoms of oxygen
Systematic name: 2,4'-dihydroxyacetophenone oxidoreductase (C-C-bond-cleaving)
Also called: (4-hydroxybenzoyl)methanol oxygenase

Reaction
  2,4'-dihydroxyacetophenone + O2 = 4-hydroxybenzoate + formate

Reactions in KEGG
  4-Hydroxyphenacyl alcohol + Oxygen <=> 4-Hydroxybenzoate + Formate (R01305)

Substrates
  2,4'-dihydroxyacetophenone; O2

Products
  4-hydroxybenzoate; formate

Pathways
  Bisphenol degradation (map00363)
  Microbial metabolism in diverse environments (map01120)

Orthologs
  2,4'-dihydroxyacetophenone dioxygenase (dad, K05913)

History
  EC 1.13.11.41 created 1989

References
  Hopper DJ. Oxygenase properties of the (4-hydroxybenzoyl)methanol-cleavage enzyme from an Alcaligenes sp. Biochem J 239:469-72 (1986) PMID:3814084
